Automatic matches of the figure's words to Homo sapiens gene names (unchecked): DHFR, MAT2A, HLA-DRB1, BHMT, MTHFR, CBS

Caption: The regulation of metabolism by B vitamins. (A) B vitamins in one-carbon metabolism. The folate cycle begins with the conversion of dietary folate (B9) into dihydrofolate (DHF), which is then reduced to tetrahydrofolate (THF) by the enzyme dihydrofolate reductase (DHFR). THF is next converted to 5,10-methyleneTHF by serine hydroxymethyltransferase (SHMT), a reaction that is coupled with the hydroxylation of serine (Ser) to glycine (Gly) and requires B6 as a cofactor. Thymidylate synthase (TS) uses 5,10-methyleneTHF as a methyl donor to methylate deoxyuridine monophosphate (dUMP), creating deoxythymidine monophosphate (dTMP). This step regenerates DHF for continued cycling. Alternatively, 5,10-methyleneTHF can be reduced by methylenetetrahydrofolate reductase (MTHFR) to 5-methytetrahydrofolate (5-mTHF) using B2 as a cofactor. As part of the methionine cycle, 5-mTHF donates a methyl group to regenerate methionine from homocysteine (Hcy), which is catalyzed by methionine synthase (MS) and requires B12, in the form of methylcobalamin, as a cofactor. To generate the methyl donor S-adenosylmethionine (SAM) for use by multiple methyltransferases (MTs) specific for RNA (RMT), DNA (DNMT), histones (HMT), and protein (PRMT) methylation reactions, an adenosine is transferred to methionine by methionine adenosyltransferase 2A. SAM is demethylated during the methyltransferase reactions to form S-adenosylhomocysteine (SAH) that is then hydrolysed by S-adenosylhomocysteine hydrolase (AHCY) to form Hcy. Hcy can also enter the transsulfuration pathway catalyzed by cystathionine beta synthase (CBS) and vitamin B6 to create cysteine. In the liver, betaine from the diet can act as a methyl donor for betaine-homocysteine S-methyltransferase (BHMT), using B6 as a cofactor, to make methionine and dimethylglycine (DMG) as a byproduct. Important dietary micronutrients and metabolite intermediates are highlighted in blue. Items in red are important byproducts of one-carbon metabolism. (B) B12 and propionate metabolism. The propionate catabolic pathway breaks down branched-chain amino acids (BCAAs), odd-chain fatty acids, and cholesterol to be used in the tricarboxylic acid (TCA) cycle in the mitochondria. Methylmalonyl-CoA mutase (MUT) converts methylmalonyl-CoA into succinyl-CoA using B12, in the form of adenosylcobalamin, as a cofactor. Succinyl-CoA then enters the TCA cycle.
Paper: B Vitamins and One-Carbon Metabolism: Implications in Human Health and Disease. Peter Lyon, et al. Nutrients. 2020 Sep;12(9):2867. PMC7551072, Figure 1
Pathway figure: Regulation of metabolism by B vitamins
